Organism: Homo sapiens

Receptors in cell-cell communication lists:
CD244 (Natural killer cell receptor 2B4): listed by Baccin 2019 (via LIANA), CellCall (via LIANA), CellChatDB (via LIANA), CellChatDB v2, CellPhoneDB (via LIANA), CellPhoneDB v5, ConnectomeDB2025, ICELLNET (via LIANA), ICELLNET v2, LIANA consensus, LRdb, NicheNet v2, OmniPath ligrecextra, connectomeDB2020; [this ligand] signalling; cell-cell contact; ligand-receptor; SLAM; plasma membrane ligand; inferred from the human pair; stimulation; PMID 26697006, 26794910, 15870174, 18296487, 15153464, 9834056, 16002700, 11163399
CD2 (T-cell surface antigen CD2): listed by Baccin 2019 (via LIANA), ConnectomeDB2025, ICELLNET (via LIANA), ICELLNET v2, LIANA consensus, LRdb, NicheNet v2, OmniPath ligrecextra, connectomeDB2020; SLAM; plasma membrane ligand; inferred from the human pair; PMID 7691954, 18287277, 23470321, 12356317, 16189514, 26794910
PDCD1 (Programmed cell death protein 1): listed by Cellinker (via LIANA), NicheNet v2

Ligand: CD48
Protein name: CD48 antigen